Uncharacterized fimbrial-like protein ElfG (elfG, b0941, UniProt P75858)

Organism: Escherichia coli K-12 MG1655
General function: cell adhesion involved in single-species biofilm formation
Specific function: Part of the elfADCG-ycbUVF fimbrial operon, which promotes adhesion of bacteria to different abiotic surfaces.

Gene Ontology
Function: cell adhesion involved in single-species biofilm formation; pilus